The Cytoplasmic Membrane-Periplasmic Auxiliary-1 (MPA1) Protein with Cytoplasmic (C) Domain (MPA1-C or MPA1+C) Family (TC 8.A.3)
============================================================

Transporter Classification Database family. Class 8: Accessory Factors Involved in Transport; subclass 8.A: Auxiliary transport proteins.

Proteins of the MPA1-C family, also called the polysaccharide copolymerase (PCP2a) family, have been proposed to function in conjunction with PST porters (TC #2.A.66.2) and polysaccharide polymerases for the polymerization and export of complex polysaccharides (Paulsen et al., 1997). The cytoplasmic (C) domain (the B. subtilis YwqF protein) is a tryrosyl kinase that phosphorylates and activates UDP-glucose dehydrogenase, an essential enzyme for exopolysaccharide synthesis (Mijakovic et al., 2003). This enzyme is activated by the membrane domain/protein, YwqC. Wzc of E. coli also exhibits protein-tyrosine autokinase activity (Vincent et al., 1999). It forms a tetrameric complex required for the assembly of group 1 capsules (Collins et al., 2006).

Mutation of the tyrosyl phosphorylation site of ExoP in S. meliloti changes the ratio of high MW to low MW succinoglycan (Niemeyer and Becker, 2001). In the Streptococcus pneumoniae homologue, CpsD, the tyrosines in the C-terminal (YGX)4 repeats are essential for activity (Morona et al., 2003). Wzb is its cognate phosphotyrosyl protein phosphatase; they are required for the production/assembly of high molecular weight forms of colanic acid capsular polysaccharide. Thus, phosphorylation of Wzc prevents production while Wzb catalyzed dephosphorylation restores production (Vincent et al., 2000). Similarly, autophosphorylation of CpsD of Streptococcus pneumoniae negatively regulates synthesis of capsular polysaccharide (Morona et al., 2000).

The MPA1 proteins span the cytoplasmic membrane twice as putative α-helical spanners and possess large periplasmic ''loop'' domains that might connect the cytoplasmic membrane PST porter with the outer membrane auxiliary (OMA; TC #1.B.18) protein which may exist as an oligomeric β-structure-type pore across the outer membrane, but this postulate has not been substantiated. These proteins function only in exo- or capsular polysaccharide synthesis/export (not in lipopolysaccharide export) in Gram-negative bacteria.

Capsules, protective structures on the surfaces of many bacteria, include almost 80 capsular serotypes in E. coli. Biosynthesis and translocation of capsular polysaccharides to the cell surface are probably temporally and spatially coupled by multiprotein complexes that span the cell envelope (Whitfield 2006). Crystal structures of Wzc, a tyrosyl kinase, and Wzb, a tyrosyl protein-P phosphatase, of E. coli are known (Hagelueken et al. 2009). The cyclic process of auto-phosphorylation of the C-terminal tyrosine cluster of a BY-kinase (Bacterial tyrosine kinase), and its subsequent dephosphorylation following interactions with a counteracting tyrosine phosphatase, regulates diverse physiological processes including biosynthesis and export of polysaccharides responsible for the formation of biofilms or virulence-determining capsules (Temel et al. 2013).